Proposed action pathway through which Hnk protects cardio-myocytes against Dox-induced senescence
Honokiol antagonizes doxorubicin-induced cardiomyocyte senescence by inhibiting TXNIP-mediated NLRP3 inflammasome activation. Pian-Pian Huang, et al. Int J Mol Med. 2020 Jan;45(1):186-194. PMC6889937, F5

Proposed action pathway through which Hnk protects cardio-myocytes against Dox-induced senescence. In response to Dox stimulation, TXNIP induces NLRP3 activation, which promotes IL-1β expression by cleavage of caspase-1. The increased IL-1β expression is necessary for inflammation and senescence in the cardiomyocytes. Hnk suppresses cardiomyocyte senescence via regulation of TXNIP and effectively inhibits IL-1β induction by blocking NLRP3 inflammasome signaling. The resultant inhibition of inflammation and protection of cells from senescence leads to the amelioration of cardiac dysfunction. Dox, doxorubicin; Hnk, honokiol; TXNIP, thioredoxin-interacting protein; NLRP3, NOD-like receptor family pyrin domain-containing 3; IL, interleukin.

Text mining of the figure suggests these Homo sapiens genes: TXNIP, NLRP3, IL1B
